Category: CNS
Organism: Homo sapiens
Source: UniProt tissue, tissue

Members (35):
ALK, ANPEP, APC2, ATXN7, CDH13, DMTF1, DSTYK, ECEL1, FZD3, GALNT7, GPR156, GPR26, GPRC5B, HRH3, IL17D, JAKMIP3, KLHL7, KLK14, LAMA3, LMAN1L, MOG, NMUR1, NMUR2, POU6F2, PTGDS, ROR1, SAFB, SAFB2, SEPTIN5, SNTG1, SNTG2, SOX12, TRPV3, USH2A, ZIC1